Organism: Pseudomonas aeruginosa LESB58
EC: 2.4.99.17

Function
Transfers and isomerizes the ribose moiety from AdoMet to the 7-aminomethyl group of 7-deazaguanine (preQ1-tRNA) to give epoxyqueuosine (oQ-tRNA).

Reactions catalysed
7-aminomethyl-7-deazaguanosine34 in tRNA + S-Adenosylmethionine => Hydrogen Ion + L-Methionine + Adenine + epoxyqueuosine

Enzyme or complex: S-adenosylmethionine:tRNA ribosyltransferase-isomerase (queA, UniProt B7UVU3)